phosphatidylethanolamine biosynthesis III

Source: MetaCyc pathway diagram

Processes:
1. a 3-O-sn-phosphatidyl-L-serine + ethanolamine => an L-1-phosphatidylethanolamine + ser
   catalysed by: phosphatidylserine synthase 2 [membrane]

Identifier: PWY-6273
